SynGO synapse annotation of Kcnq5
GO-CAM causal activity model. Organism: Rattus norvegicus.
Rationale: Figure 1: Identification of presynaptic KCNQ current: (a) A slow voltage ramp (13 mV s-1) with a K+-based internal solution evoked an outward current (black) that was strongly inhibited by 10-20 μM XE991, a KCNQ channel blocker (gray). (b) Outward current blocked by the KCNQ channel blocker linopirdine. (c) Outward current potentiated by the KCNQ channel opener flupirtine. Figure 3: Evidence for the presynaptic KCNQ subunit to be KCNQ5: Given the very low expression of KCNQ2-KCNQ4, these results suggest that XE991-sensitive current is generated by channels composed solely of KCNQ5 subunits. The conclusions based on immunohistochemistry were con- firmed by a pharmacological approach. Recent studies have iden- tified compounds whose effects differ qualitatively among different KCNQ subunits. Presynaptic K+ current was measured under con- ditions in which almost all current is XE991 sensitive (Fig. 1a). Diclofenac is a KCNQ2-KCNQ4 activator but a blocker of KCNQ5 (ref. 26). We found that 100 μM diclofenac inhibited the presyn- apticK+ currentby53±4%at0mV(Fig.3k;P=0.004,n=5). Among cloned KCNQ subunits, UCL2077 is reported to inhibit all but KCNQ5, which exhibits voltage dependent potentiation by the drug27. UCL2077 at 10 μM potentiated K+ current by 8 ± 2% at 0 mV (Fig. 3l; P = 0.05, n = 4). Although it is controversial whether KCNQ1 is present in the CNS28, this subunit does not have a pro- file of sensitivity to diclofenac or UCL2077 resembling that of the presynaptic current26,27. These results support our immunohisto- chemical observations and indicate that the presynaptic KCNQ subunit is likely to be KCNQ5.. Experimental description: p.840: In recordings made from the rat calyx of Held, a giant mammalian terminal, we found resting potential to be controlled by KCNQ (Kv7) K+ channels, most probably KCNQ5 (Kv7.5) homomers

Annotated activities:
1. voltage-gated monoatomic ion channel activity involved in regulation of presynaptic membrane potential, enabled by Kcnq5 [patch-clamp recording, pharmacological assay: PMID 21666672]
   occurs in: calyx of Held [PMID 21666672]

Gene products: Kcnq5